Caption: Labeling percentage of measured soluble phenylpropanoids from the base of Arabidopsis stems supplied with 1 mM [13C6]-Phe over the feeding time course. The plot of each metabolite was placed above its name on the pathway. Dashed lines mean multiple steps. Data represent mean ± SD (n = 3). Black squares indicate these metabolites were in the first group of the hierarchical clustering in Figure S4, and grey squares indicate these metabolites were in the second group
Paper: A 13C isotope labeling method for the measurement of lignin metabolic flux in Arabidopsis stems. Peng Wang, et al. Plant Methods. 2018;14:51. PMC6015466, F5
Pathway figure: Labeling percentage of measured soluble phenylpropanoids from the base of Arabidopsis stems supplied with 1 mM [13C6]-Phe over the feeding time course
